BMP1 (bone morphogenetic protein 1)
Signalling relations curated in SPIKE. Organism: Homo sapiens.

Upstream: MIR204 inhibits (-) BMP1. Real-Time RT-PCR [Lee 2010, PMID 20369013]
Interacts with: KIR3DL1 (Y2H) [PMID 18624398]; ADRA1A (Y2H) [PMID 15525470, 17145710]; CHRD [PMID 20043912]; YLPM1 (IP) [PMID 16169070]